FAA2 (SGD:S000000817)
Organism: Saccharomyces cerevisiae S288C
Type: Gene Ontology causal activity model

Annotated activities:
- FAA2 has long-chain fatty acid-CoA ligase activity [direct assay: PMID 8206942]
- FAA2 has medium-chain fatty acid-CoA ligase activity [direct assay: PMID 8206942]
- FAA2 acts in long-chain fatty acid metabolic process [mutant phenotype: PMID 7962057]
- FAA2 has very long-chain fatty acid-CoA ligase activity [genetic interaction: PMID 9988704]
Other statements:
- FAA2 (located in mitochondrion) [high throughput direct assay: PMID 16823961]
- FAA2 (located in peroxisome) [direct assay: PMID 8670886]